Data on one enzyme class from the literature (BRENDA)

Kuhnl, T.; Koch, U.; Heller, W.; Wellmann, E. Chlorogenic acid biosynthesis: Characterization of a light-induced microsomal 5-O-(4-coumaroyl)-D-quinate/shikimate 3'-hydroxylase from carrot (Daucus carota L.) cell suspension cultures (1987), Arch. Biochem. Biophys., 258, 226-232.
Organisms: Daucus carota
Natural substrates and products: trans-5-O-(4-coumaroyl)-D-quinate + [reduced NADPH-hemoprotein reductase] + O2 -> trans-5-O-caffeoyl-D-quinate + [oxidized NADPH-hemoprotein reductase] + H2O (specific for the trans isomer, final step in the chlorogenic acid pathway, reaction is greatly enhanced by irradiation with blue/uv light); trans-5-O-(4-coumaroyl)shikimate + [reduced NADPH-hemoprotein reductase] + O2 -> trans-5-O-caffeoylshikimate + [oxidized NADPH-hemoprotein reductase] + H2O (70% of the activity compared to trans-5-O-(4-coumaroyl)-D-quinate, specific for the trans isomer)
Activators (+): diethyldithiocarbonate (2fold activation at 0.2-2 mM); KCN (2fold activation at 1-10 mM); light exposure (4fold activation after 20 h irradiation at 350 nm)
Inhibitors (-): cytochrome c (76% inhibition at 0.1 mM); diethyldicarbonate (31% inhibition at 2 mM); p-chloromercuribenzoate (32% inhibition at 0.5 mM); Tetcyclacis (38% inhibition at 0.01 mM)
Localisation: microsome
Source tissue: cell culture
pH optimum: 7.5
pH stability: 6.3 (half-maximal activity); 8.6 (half-maximal activity)
Thermal stability: 30 °C (half-life: 10 min)
Storage: -70°C, stable for several months

Sykes, R.W.; Gjersing, E.L.; Foutz, K.; Rottmann, W.H.; Kuhn, S.A.; Foster, C.E.; Ziebell, A.; Turner, G.B.; Decker, S.R.; Hinchee, M.A.; Davis, M.F. Down-regulation of p-coumaroyl quinate/shikimate 3-hydroxylase (C3H) and cinnamate 4-hydroxylase (C4H) genes in the lignin biosynthetic pathway of Eucalyptus urophylla x E. grandis leads to improved sugar release (2015), Biotechnol. Biofuels, 8, 128 .
Organisms: Eucalyptus urophylla x Eucalyptus grandis
Function: malfunction (Eucalyptus trees with down-regulated p-coumaroyl quinate/shikimate 3'-hydroxylase expression display lowered overall lignin content)
Application: biofuel production (lignocellulosic materials provide an attractive replacement for food-based crops used to produce ethanol. Understanding the interactions within the cell wall is vital to overcome the highly recalcitrant nature of biomass. One factor imparting plant cell wall recalcitrance is lignin, which can be manipulated by making changes in the lignin biosynthetic pathway. Eucalyptus trees with down-regulated cinnamate 4-hydroxylase (C4H) or p-coumaroyl quinate/shikimate 3'-hydroxylase (C3'H) expression display lowered overall lignin content. Lowering lignin content rather than altering sinapyl alcohol/coniferyl alcohol/4-coumaryl alcohol ratios is found to have the largest impact on reducing recalcitrance of the transgenic eucalyptus variants. The development of lower recalcitrance trees opens up the possibility of using alternative pretreatment strategies in biomass conversion processes that can reduce processing costs)

Enzyme: EC 1.14.14.96: 5-O-(4-coumaroyl)-D-quinate 3'-monooxygenase.
Synonyms: 5-O-(4-coumaroyl)-D-quinate/shikimate 3'-hydroxylase, coumaroylquinate (coumaroylshikimate) 3'-monooxygenase, EC 1.14.13.36, p-coumaroyl quinate/shikimate 3'-hydroxylase
BRENDA pathways: phenylpropanoid biosynthesis
KEGG pathways: Biosynthesis of secondary metabolites; Flavonoid biosynthesis; Phenylpropanoid biosynthesis; Stilbenoid, diarylheptanoid and gingerol biosynthesis
MetaCyc pathways: avenanthramide biosynthesis; chlorogenic acid biosynthesis I; chlorogenic acid biosynthesis II; free phenylpropanoid acid biosynthesis; phaselate biosynthesis; phenylpropanoid biosynthesis; suberin monomers biosynthesis; superpathway of scopolin and esculin biosynthesis
Sykes 2015, Names used: p-coumaroyl quinate/shikimate 3'-hydroxylase